Pathway figure: Biosynthesis of Very-Long-Chain Polyunsaturated Fatty Acids in Transgenic Oilseeds: Constraints on Their Accumulation
Paper: Biosynthesis of Very-Long-Chain Polyunsaturated Fatty Acids in Transgenic Oilseeds: Constraints on Their Accumulation. Amine Abbadi, et al. Plant Cell. 2004 Oct;16(10):2734-2748. PMC520968, F10
Possible Homo sapiens genes, matched automatically to the figure's text: LPA, PCSK7, PC

Caption: Accumulation of Linseed TAG by Channeling of Acyl Groups through PC.The stepwise acylation of glycerol-3-phosphate (G3P) by acyl-CoA:1-glycerol-3-phosphate acyltransferase (G3PAT; 1) and acyl-CoA:1-acyl-glycerol-3-phosphate acyltransferase (2) yields 1-acyl-glycerol-3-phosphate (LPA) and phosphatidic acid (PA), which is hydrolyzed by phosphatidic acid phosphatase (3) to give DAG. Its conversion to TAG by acyl-CoA:diacylglycerol acyltransferase (5) immediately after the primary formation of DAG by the Kennedy pathway represents a minor alternative for TAG synthesis in linseed (indicated by the dotted arrow). The major part of DAG is converted to PC in a reversible reaction catalyzed by CDP-choline:diacylglycerol cholinephosphotransferase (CPT; 4). PC is the substrate for acyl group desaturases (6). They may accept both the sn-1 and sn-2–localized acyl groups (the genuine enzymes), or their action may be confined to the sn-2–bound acyl chains (the heterologously expressed Δ6- and Δ5-desaturase). In a reversible reaction, the acyl-CoA:lyso-phosphatidylcholine acyltransferase (8) equilibrates the sn-2–bound acyl group with the acyl-CoA pool. The formation of C20-polyunsaturated fatty acids by the heterologously expressed acyl-CoA elongase (9) occurs by elongation of Δ6-C18–polyunsaturated acyl-CoA and thus depends on their release from PC into the acyl-CoA pool by the LPCAT (8). The activities of the desaturases (6) and elongase (9) together with the reversibility of LPCAT (8) and CPT (4) result in a continuous change of the acyl groups of the acyl-CoA pool, PC, and DAG, which all participate in this equilibration. Only after passage through PC, a highly desaturated DAG is finally converted into TAG. This channeling is catalyzed by two enzymes, the DAGAT (5) mentioned before and the phospholipid:diacylglycerol acyltransferase (PDAT; 7) that transfers the sn-2–bound acyl group from PC to the sn-3 position of TAG. These major routes, deduced by labeling studies with wild-type linseed (; ), are supported by the acyl profiles of the various pools (acyl-CoA, PC, DAG, and TAG) studied in this investigation with transgenic linseed.
